TRAF2 and NCK interacting kinase (TRAF2 and NCK interacting kinase, isoform CRA_g) (gene TNIK, UniProt Q9UKE5, HMDBP09464)

Organism: Homo sapiens
Type: enzyme
EC: 2.7.11.1
Domains: Pkinase (PF00069), CNH (PF00780)

Associated metabolites:
Adenosine triphosphate; ADP

Gene Ontology:
Function: nucleotide binding; small gtpase regulator activity; gtpase regulator activity; protein serine/threonine kinase activity; protein kinase activity; enzyme regulator activity; purine nucleotide binding; atp binding; binding; catalytic activity; transferase activity; transferase activity, transferring phosphorus-containing groups; kinase activity; adenyl nucleotide binding
Process: protein amino acid phosphorylation; macromolecule metabolism; metabolism; physiological process; protein modification; biopolymer modification; biopolymer metabolism

References:
PMID 12477932